Organism: Rattus norvegicus
Source: CORUM 5.0

Subunits:
Aqp4
Kcnj10

Complex: Kir4.1-Aqp4 complex, retinal Mueller cells